Regulon: Rex regulon
Species: Bacillus pumilus SAFR-032
Database: RegPrecise 3
Biological process: Energy metabolism
Effector: NADH
Regulator family: Rex
Regulator locus tag: BPUM_0528
Regulog: Rex - Bacillales
Regulator type: Transcription factor
Regulation mode: repressor
Size: 9 genes in 3 operons
Method: comparative genomics reconstruction; positions are relative to the first gene's start codon

Regulated operons:
Operon yndG-yndH-yndJ
  Site: TATGTGAAACAATTCACATA at -35 (score 5.5)
  yndG (BPUM_1837): Hypothetical protein
  yndH (BPUM_1836): Hypothetical protein
  yndJ (BPUM_1835): Putative integral inner membrane protein
Operon ldh-lctP
  Sites: TTTGTGAAGTATTGCACAAT at -79 (score 6.3); AATGTGAAATACTTCACATA at -56 (score 5.7)
  ldh (BPUM_0277): L-lactate dehydrogenase (EC 1.1.1.27)
  lctP (BPUM_0278): L-lactate permease
Operon cydA-cydB-cydC-cydD
  Sites: TTTGTGAACCATTGAACAAA at -98 (score 5.6); TTTGTGAAGTGGTGAGCATA at -68 (score 4.8)
  cydA (BPUM_3519): Cytochrome d ubiquinol oxidase subunit I (EC 1.10.3.-)
  cydB (BPUM_3518): Cytochrome d ubiquinol oxidase subunit II (EC 1.10.3.-)
  cydC (BPUM_3517): ABC membrane transporter (ATP-binding protein) required for cytochrome bd function
  cydD (BPUM_3516): ABC membrane transporter (ATP-binding protein) required for cytochrome bd function
